Schematic diagram summarizing the possible molecular pathway regulated by FoxO transcription factors in arrested (FoxO1, FoxO3, and FoxO4 knock down) mouse preimplantation embryo development
FoxO transcription factors 1 regulate mouse preimplantation embryo development. Nilay Kuscu, et al. J Assist Reprod Genet. 2019 Oct;36(10):2121-2133. PMC6823425, Fig. 8

A schematic diagram summarizing the possible molecular pathway regulated by FoxO transcription factors in arrested (FoxO1, FoxO3, and FoxO4 knock down) mouse preimplantation embryo development. Knockdown of FoxO transcription factors leads to upregulation of apoptosis (FASL and CLEAVED CASPASE 3) and cell cycle arrest (p53 and p21) in arrested preimplantation embryos. Moreover, there seems to be an autofeedback mechanism where FOXOs regulate SIRT1 protein expression. FoxO1 downregulation leads to decreased cytoplasmic expression of SIRT1 while FoxO3 and FoxO4 downregulations lead to increased nuclear expression of SIRT1. Green color represents increased expression, and red color represents decreased expression

Automatic matches of the figure's words to Homo sapiens gene names (unchecked): FOXO1, FOXO3, FOXO4, TP53, FASLG, CASP1, CASP2, CASP8, CASP9, CASP14, CASP12, CASP3, CASP4, CASP5, CASP6, CASP7, CASP10
